Type: small molecule
Organism: Homo sapiens

Curated causal relations that act on it:
1. CTH (Cystathionine gamma-lyase) up-regulates the quantity of [this small molecule] by chemical modification.
  Evidence (PMID 19961860; Homo sapiens, kidney, liver, vascular cell): the role of CSE in this reaction pathway is to convert l-cystathionine into l-cysteine whilst generating α-ketobutyrate and ammonia (Fig. 1). The reaction proceeds via an α,γ-elimination mechanism where the C–γ–S bond of l-cystathionine is specifically cleaved to yield l-cysteine.12 Defects in this metabolic pathway are associated with cystathioninuria, l-cysteine deficiency and subsequent impairment of glutathione metabolism, as well as higher plasma homocysteine concentrations.13, 14, 15, 16, 17 Besides its role in the conversion of l-cystathionine into l-cysteine, studies have also shown that CSE can utilize l-cysteine as a substrate for producing H2S via an α,β-elimination reaction (Fig. 1).18, 19, 20 However, to date, no reports have clearly demonstrated the residues that affect CSE-mediated H2S production.
2. L-cysteine zwitterion (small molecule) up-regulates the quantity of [this small molecule] as its precursor.
  Evidence (PMID 19961860; Homo sapiens, kidney, liver, vascular cell): the role of CSE in this reaction pathway is to convert l-cystathionine into l-cysteine whilst generating α-ketobutyrate and ammonia (Fig. 1). The reaction proceeds via an α,γ-elimination mechanism where the C–γ–S bond of l-cystathionine is specifically cleaved to yield l-cysteine.12 Defects in this metabolic pathway are associated with cystathioninuria, l-cysteine deficiency and subsequent impairment of glutathione metabolism, as well as higher plasma homocysteine concentrations.13, 14, 15, 16, 17 Besides its role in the conversion of l-cystathionine into l-cysteine, studies have also shown that CSE can utilize l-cysteine as a substrate for producing H2S via an α,β-elimination reaction (Fig. 1).18, 19, 20 However, to date, no reports have clearly demonstrated the residues that affect CSE-mediated H2S production.
3. L-homocysteine zwitterion (small molecule) up-regulates the quantity of [this small molecule] as its precursor.
  Evidence (PMID 19961860; Homo sapiens, kidney, liver, vascular cell): the role of CSE in this reaction pathway is to convert l-cystathionine into l-cysteine whilst generating α-ketobutyrate and ammonia (Fig. 1). The reaction proceeds via an α,γ-elimination mechanism where the C–γ–S bond of l-cystathionine is specifically cleaved to yield l-cysteine.12 Defects in this metabolic pathway are associated with cystathioninuria, l-cysteine deficiency and subsequent impairment of glutathione metabolism, as well as higher plasma homocysteine concentrations.13, 14, 15, 16, 17 Besides its role in the conversion of l-cystathionine into l-cysteine, studies have also shown that CSE can utilize l-cysteine as a substrate for producing H2S via an α,β-elimination reaction (Fig. 1).18, 19, 20 However, to date, no reports have clearly demonstrated the residues that affect CSE-mediated H2S production.

Regulated entity: hydrosulfide
Identifier: CHEBI:29919